pyrene
Lumbricus rubellus, Comparative Toxicogenomics Database, MeSH C030984

Pyrene results in decreased activity of protein:
- CAT (PMID 15519413)
